Kinetic measurements of one enzymatic reaction
Sulfolobus solfataricus: 2-Keto-3-deoxygluconate aldolase (EC 4.1.2.55), O54288. Source: Metabolic pathway promiscuity in the archaeon Sulfolobus solfataricus revealed by studies on glucose dehydrogenase and 2-keto-3-deoxygluconate aldolase (PMID 12824170).
  - forward direction; recombinant; pH 6, 60 °C; kcat 6.8 s^-1, Km(2-Keto-3-deoxy-D-galactonate) 0.0099 ± 0.0004 M, Vmax 0.000205 ± 6.667e-06 katal g^-1, kcat/Km(2-Keto-3-deoxy-D-galactonate) 700 M^-1 s^-1

Reaction: 2-Keto-3-deoxy-D-galactonate <-> Pyruvate + D-Glyceraldehyde (SABIO-RK)